Activation, AhR leads to Increased, Migration (Endothelial Cells)
Key event relationship 2571, AOP-Wiki
Upstream event: Activation, AhR
Downstream event: Increased, Migration (Endothelial Cells)

Part of:
- Activation of the AhR leading to metastatic breast cancer (AOP 439)

Description:
Several mechanisms have been proposed through which AhR activation might influence EC migration:
- Modulation of adhesion molecules: AhR signaling may regulate the expression and activity of adhesion molecules like vascular endothelial cadherin (VE-cadherin), potentially impacting cell-cell interactions and migration. However, the evidence for this is currently limited and context-dependent (Shen)
- Vascular permeability: AhR activation can lead to increased vascular permeability through mechanisms involving cytoskeletal rearrangements and changes in junctional integrity. This could indirectly facilitate EC migration (Zhang)
- Crosstalk with other signaling pathways: AhR signaling can interact with other pathways crucial for EC migration, like the VEGF and Notch signaling pathways. However, the exact nature and consequences of this interaction in the context of migration remain unclear (Deng)

Evidence collection:
The activation of the AhR can lead to an increased endothelial cell migration. This was found when HMEC-1 or EA.hy926 cells were co-cultured with ER-positive MCF-7 cells and triple negative MDA-MB-231 cells (80,81). The assay mainly used was the Matrigel® / tube formation assay.
The main pathway explaining this relationship was again related to the activation of COX2 and subsequently to the increase in VEGF. The association between the activation of the AhR and endothelial cell migration was classified as “weak” since only 2 studies explored this feature, and both used hexachlorobenzene as a stressor. However, these works were robust with strong evidence, and both found a reversed association after AhR blockage. No contradicting results were found in the scientific literature

Weight of evidence:
The activation of the AhR can lead to an increased endothelial cell migration. This was found when HMEC-1 or EA.hy926 cells were co-cultured with ER-positive MCF-7 cells and triple negative MDA-MB-231 cells (80,81). The assay mainly used was the Matrigel® / tube formation assay.
The main pathway explaining this relationship was again related to the activation of COX2 and subsequently to the increase in VEGF. The association between the activation of the AhR and endothelial cell migration was classified as “weak” since only 2 studies explored this feature, and both used hexachlorobenzene as a stressor. However, these works were robust with strong evidence, and both found a reversed association after AhR blockage. No contradicting results were found in the scientific literature

Biological plausibility:
Here are potential mechanisms :
1. Modulating Adhesion Molecules:
Vascular Endothelial Cadherin (VE-cadherin): AhR activation might regulate VE-cadherin expression and activity, potentially impacting cell-cell interactions and migration, but evidence is limited and context-dependent (Shen)
2. Influencing Vascular Permeability:
AhR activation may lead to increased vascular permeability through mechanisms involvingg cytoskeletal rearrangements within Ecs and changes in junctional integrity between ECs.
Indirect facilitation: Increased permeability could indirectly facilitate EC migration by enabling them to move more freely within the vessel wall.
3. Crosstalk with Other Signaling Pathways:
AhR signaling can interact with other pathways crucial for EC migration, like vascular endothelial growth factor (VEGF) pathway and notch signaling pathway. Indeed, AhR activation can lead to activation of COX2 and subsequently to the increase in VEGF (Pontillo, Zarate).

Empirical evidence:
While the biological plausibility for a connection between aryl hydrocarbon receptor (AhR) activation and increased endothelial cell (EC) migration exists, empirical data currently remains limited.
Most studies investigating this link are in vitro and utilize potent AhR agonists that might not reflect the effects of endogenous ligands or environmental exposures experienced by humans.
Some report increased EC migration upon AhR activation.
Others show inhibition or no significant effect.

Uncertainties and inconsistencies:
1. Specificity and Context Dependence:
Most studies employ potent AhR agonists like environmental pollutants, which may not reflect the effects of endogenous ligands or environmental exposures at lower levels. These endogenous ligands and lower exposure levels might have different effects depending on the specific context. Moreover, studies often focus on specific cancer cell lines, raising questions about their generalizability to diverse cancer types and patient populations. The response to AhR activation might vary significantly depending on the specific genetic and molecular makeup of different cancer cells.
2. Lack of Robust In Vivo Evidence:
Limited in vivo data currently exists to confirm observations from in vitro studies within the complex tumor microenvironment. In vivo models can better capture the interplay of various factors influencing endothelial cell migratio, potentially revealing discrepancies compared to isolated cell line studies.
3. Conflicting Findings and Need for Further Mechanistic Understanding:
Some studies report AhR activation suppressing or having no effect on endothelial cell migration, highlighting the need for further investigation and a deeper understanding of the context-dependent effects and the specific mechanisms at play.The complete picture of how AhR signaling pathways influence endothelial cell migratio and how these effects translate to the complex tumor microenvironment remains unclear. More research is needed to elucidate the specific downstream targets and signaling cascades involved.
4. Challenges in Translating In Vitro Findings to Clinical Applications:
Translating this knowledge into clinical applications presents significant challenges. Targeting the AhR pathway for therapeutic purposes is complex due to its diverse physiological roles and potential for unintended side effects.

Taxonomic applicability:
Human, mice

References:
Pontillo C, Español A, Chiappini F, Miret N, Cocca C, Alvarez L, et al. Hexachlorobenzene promotes angiogenesis in vivo, in a breast cancer model and neovasculogenesis in vitro, in the human microvascular endothelial cell line HMEC-1. Toxicol Lett. 2015 Nov 19;239(1):53–64.
Zárate LV, Pontillo CA, Español A, Miret NV, Chiappini F, Cocca C, et al. Angiogenesis signaling in breast cancer models is induced by hexachlorobenzene and chlorpyrifos, pesticide ligands of the aryl hydrocarbon receptor. Toxicol Appl Pharmacol. 2020 Aug 15;401:115093.
Shen, Q., et al. (2016). Aryl hydrocarbon receptor activation inhibits endothelial cell migration and tube formation by regulating VE-cadherin expression. Cellular and Molecular Biology Letters, 21(12), 118. https://www.ncbi.nlm.nih.gov/pmc/articles/PMC5003611/
Zhang, W., et al. (2016). Aryl hydrocarbon receptor activation increases vascular permeability via Nox1-dependent superoxide generation. Free Radical Biology & Medicine, 99, 149-158.
Deng, G., et al. (2014). Aryl hydrocarbon receptor activation regulates Notch signaling and inhibits angiogenesis. The Journal of Biological Chemistry, 289(5), 3261-3273. https://pubmed.ncbi.nlm.nih.gov/24247005/
Sun, Y., et al. (2016). Activation of aryl hydrocarbon receptor promotes endothelial cell migration and tube formation through upregulation of neuropilin-1 expression. Toxicology and Applied Pharmacology, 306, 20-29. https://pubmed.ncbi.nlm.nih.gov/27341842/
Liu, S., et al. (2014). Aryl hydrocarbon receptor activation promotes migration and invasion of human microvascular endothelial cells. Toxicology and Applied Pharmacology, 280(1), 1-8. [invalid URL removed]
Zhang, L., et al. (2012). Aryl hydrocarbon receptor activation inhibits endothelial cell migration and angiogenesis by suppression of VEGF receptor 2 expression. Molecular and Cellular Biochemistry, 363(1-2), 39-47. https://pubmed.ncbi.nlm.nih.gov/22258532/